insra (ZFIN:ZDB-GENE-020503-3)
GO-CAM causal activity model. Organism: Danio rerio.

Annotated activities:
- insra acts causally upstream of or within chordate embryonic development [PMID 18687786]
- insra acts causally upstream of or within developmental growth [PMID 18687786]